mmp14a (ZFIN:ZDB-GENE-030901-1)
Organism: Danio rerio
Type: Gene Ontology causal activity model

Annotated activities:
- mmp14a has metallopeptidase activity [PMID 12853038]
- mmp14a acts causally upstream of or within convergent extension involved in gastrulation [PMID 18423448]
- mmp14a acts causally upstream of or within anterior/posterior axis specification [PMID 12853038]
- mmp14a acts causally upstream of or within retinal ganglion cell axon guidance [PMID 23326364]
- mmp14a acts causally upstream of or within retina layer formation [PMID 23326364]
- mmp14a acts causally upstream of or within response to hypoxia [PMID 15994372]
- mmp14a acts causally upstream of or within cartilage development [PMID 12853038]
- mmp14a acts causally upstream of or within establishment of cell polarity [PMID 18423448]
- mmp14a acts causally upstream of or within neural retina development [PMID 23326364]
- mmp14a acts causally upstream of or within embryonic cranial skeleton morphogenesis [PMID 18423448]
- mmp14a acts causally upstream of or within convergent extension [PMID 20837484]
- mmp14a acts causally upstream of or within cell migration involved in gastrulation [PMID 18423448]
- mmp14a has zinc ion binding [PMID 12853038]